MNXR172040: reaction in the MetaNetX namespace

Reaction: NADH (MNXM10) + dihydroxyacetone phosphate (MNXM77) = glycerol (MNXM89612) + NAD(+) (MNXM8)
Not balanced or not checked.
EC numbers: 1.1.1.8 (glycerol-3-phosphate dehydrogenase (NAD(+))); 3.1.3.21 (glycerol-1-phosphatase)

The same reaction in each source database:
- SABIO-RK 14135: Glycerone phosphate + NADH = NAD+ + Glycerol
